Pathway figure: Quorum sensing (QS) mechanisms in Gram-negative and Gram-positive bacteria and their role in coordinated biofilm behaviour
Paper: Quorum Sensing and Quorum Quenching in Periodontal Disease: Mechanisms and Therapeutic Potential. Nada Tawfig Hashim, et al. Curr Issues Mol Biol. 2026 Jun;48(6). PMC13297943, F2

Caption: Overview of quorum sensing (QS) mechanisms in Gram-negative and Gram-positive bacteria and their role in coordinated biofilm behaviour. At low cell density, signalling molecules remain below the activation threshold, whereas at high cell density autoinducers accumulate and activate QS-regulated gene expression. Green dots represent autoinducing peptides (AIPs), the characteristic QS signals of Gram-positive bacteria, while purple dots indicate N-acyl homoserine lactones (AHLs), the principal QS molecules of Gram-negative bacteria. Orange molecules represent autoinducer-2 (AI-2), the LuxS-derived universal interspecies communication signal. Rod-shaped bacteria indicate Gram-negative species, whereas spherical bacteria represent Gram-positive species. In Gram-negative bacteria, AHLs diffuse into the cytoplasm and bind LuxR-type transcriptional regulators (yellow structure), triggering transcription of QS-responsive genes; the resulting mRNA is translated into virulence-associated proteins. In Gram-positive bacteria, AIPs are detected by membrane-bound histidine kinase (HK) sensors, which phosphorylate intracellular response regulators (RR), constituting the classical two-component signalling system that activates QS-associated genes. Collectively, these signalling pathways coordinate population-wide activities including biofilm formation, metabolic cooperation, environmental adaptation, and coordinated virulence. Figure created by the authors using the FigureLab AI web-based platform (https://chat.figurelabs.ai)
